PIK3IP1
Type: protein
Organism: Homo sapiens
Identifier: Q96FE7
Protein name: Phosphoinositide-3-kinase-interacting protein 1

Curated causal relations that act on it:
1. CUX1 (Homeobox protein cut-like 1) represses the expression of PIK3IP1 by transcriptional regulation.
  Evidence (PMID 24316979; Homo sapiens): We demonstrate that CUX1 deficiency activates phosphoinositide 3-kinase (PI3K) signaling through direct transcriptional downregulation of the PI3K inhibitor PIK3IP1 (phosphoinositide-3-kinase interacting protein 1), leading to increased tumor growth and susceptibility to PI3K-AKT inhibition.